Organism: Homo sapiens
Source: PhosphoSitePlus regulatory sites

Modified sites with a known effect (4):
- Y364 phosphorylation: SCFTNQGyFFFHLPD | function: molecular association, regulation | process: transcription, induced | protein binding: SHC1 (induced) | note: mediated by PI3K pathway through Y364 | PMID 10602027; 18348982; 7499411; 8643566
- Y418 phosphorylation: LSGEDDAyCTFPSRD | function: molecular association, regulation | process: apoptosis, inhibited; cell growth, altered | protein binding: SHB (induced) | PMID 12200137
- T476 phosphorylation: PQPLGPPtPGVPDLV | process: transcription, induced | note: STAT5B transcriptional activity | PMID 26152718
- Y536 phosphorylation: LPLNTDAyLSLQELQ | function: molecular association, regulation | process: apoptosis, inhibited; cell growth, altered | protein binding: STAT5A (induced); STAT5B (induced); SHB (induced) | PMID 10602027; 12200137

Protein: IL2RB (interleukin 2 receptor subunit beta)
Protein type: Membrane protein, integral; Receptor, cytokine
UniProt: P14784
